Pathway: glycerophospholipid metabolism
Organism: Helicobacter pylori (strain P12)

Class: Membrane lipid metabolism

Member: Glycerol-3-phosphate dehydrogenase [NAD(P)+], gene gpsA (HPP12_0957), UniProt B6JMI1, EC 1.1.1.94
  dihydroxyacetone phosphate + NADH + H(+) => sn-glycerol 3-phosphate + NAD(+) [RHEA:11092]
  dihydroxyacetone phosphate + NADPH + H(+) => sn-glycerol 3-phosphate + NADP(+) [RHEA:11096]
  Location: Cytoplasm
  Function: Catalyzes the reduction of the glycolytic intermediate dihydroxyacetone phosphate (DHAP) to sn-glycerol 3-phosphate (G3P), the key precursor for phospholipid synthesis.
  Evidence for the pathway: by sequence model
